# Methyl benzoate
KEGG compound C20645

Properties
- Formula: C8H8O2
- Exact mass: 136.0524
- Mol weight: 136.15

Reactions
- S-Adenosyl-L-methionine + Benzoate <=> S-Adenosyl-L-homocysteine + Methyl benzoate (R10447, EC 2.1.1.273)

Cross-references
- CAS: 93-58-3
- PubChem: 172232369
